MNXR187774: reaction in the MetaNetX namespace

Reaction: a 2-halobenzoate (MNXM102296) + NADH (MNXM10) + O2 (MNXM735438) = CO2 (MNXM13) + Halide (MNXM727919) + catechol (MNXM731896) + NAD(+) (MNXM8)
Not balanced or not checked.
Compounds:
- a 2-halobenzoate (MNXM102296; chebi:70856), C7H4O2*, charge -1, SMILES [*]C1=C(C(=O)[O-])C=CC=C1
- NADH (MNXM10; chebi:57945), C21H27N7O14P2, charge -2, SMILES NC(=O)C1=CN([C@@H]2O[C@H](COP(=O)([O-])OP(=O)([O-])OC[C@H]3O[C@@H](N4C=NC5=C4N=CN=C5N)[C@H](O)[C@@H]3O)[C@@H](O)[C@H]2O)C=CC1
- O2 (MNXM735438; chebi:15379), O2, charge 0, SMILES O=O
- CO2 (MNXM13; chebi:16526), CO2, charge 0, SMILES O=C=O
- Halide (MNXM727919; seedM:cpd11684), *, charge 0, SMILES [*]
- catechol (MNXM731896; chebi:18135), C6H6O2, charge 0, SMILES OC1=CC=CC=C1O
- NAD(+) (MNXM8; chebi:57540), C21H26N7O14P2, charge -1, SMILES NC(=O)C1=CC=C[N+]([C@@H]2O[C@H](COP(=O)([O-])OP(=O)([O-])OC[C@H]3O[C@@H](N4C=NC5=C4N=CN=C5N)[C@H](O)[C@@H]3O)[C@@H](O)[C@H]2O)=C1

The same reaction in each source database:
- ModelSEED rxn48033: NADH + O2 + H+ + 2-Halobenzoate = NAD + CO2 + Catechol + Halide
